2-(4-morpholinyl)-8-phenyl-4H-1-benzopyran-4-one
Fundulus heteroclitus, Comparative Toxicogenomics Database, MeSH C085911

Effects on cell and tissue processes:
- 2-(4-morpholinyl)-8-phenyl-4H-1-benzopyran-4-one inhibits the reaction [[sodium arsenite results in increased excretion] which results in increased transport of Texas red], in Kidney Tubules, Proximal (PMID 36201872)
